SNRPD3: pathway-derived functional interactions
Reactome functional interaction network. Organism: Homo sapiens.

- SNRPD3 acts on [catalysis, same complex, shared input] ACIN1, AQR, BCAS2, BUD13, BUD31, C9ORF78, CACTIN, CASC3, CCAR1, CCDC12, CDC40, CDC5L, CHERP, CRNKL1, CTNNBL1, CWC15, CWC22, CWC25, CWC27, CWF19L2, DDX41, DDX42, DDX46, DHX16, DHX35, DHX38, DHX8, DNAJC8, EIF4A3, FAM32A, FAM50A, GCFC2, GPATCH1, GPKOW, HSPA8, ISY1, LENG1, MAGOH, MAGOHB, MFAP1, NKAP, NSRP1, PHF5A, PLRG1, PNN, PPIE, PPIG, PPIL1, PPIL2, PPIL3, PPIL4, PPP1R8, PPWD1, PRCC, PRKRIP1, PRPF18, PRPF19, PRPF38A, PUF60, RBM17, RBM22, RBM5, RBM8A, RBMX2, RNF113A, RNPS1, SAP18, SDE2, SF3A1, SF3A2, SF3A3, SF3B1, SF3B2, SF3B3, SF3B4, SF3B5, SF3B6, SLU7, SMNDC1, SNIP1, SNRPA1, SNRPB2, SNRPN, SNW1, STEEP1, SYF2, TCERG1, TFIP11, U2SURP, UBL5, UPF3B, WBP4, WDR70, XAB2, YJU2, ZMAT2, ZNF830.
- SNRPD3 acts on and is acted on by [catalysis, same complex, shared input] DDX5, DHX15, DHX9, FUS, GTF2F1, GTF2F2, HNRNPA1, HNRNPA2B1, HNRNPA3, HNRNPC, HNRNPD, HNRNPF, HNRNPH1, HNRNPH2, HNRNPK, HNRNPL, HNRNPM, HNRNPR, HNRNPU, HTATSF1, LUC7L3, NCBP1, NCBP2, PCBP1, PCBP2, POLR2A, POLR2B, POLR2C, POLR2D, POLR2E, POLR2F, POLR2G, POLR2H, POLR2I, POLR2J, POLR2K, POLR2L, PQBP1, PRPF40A, PTBP1, RBM10, RBM25, RBM39, RBM7, RBMX, SF1, SNRNP70, SNRPA, SNRPB, SNRPC, SNRPD1, SNRPD2, SNRPE, SNRPF, SNRPG, SRRM2, SRRT, SRSF1, SRSF10, SRSF11, SRSF12, SRSF2, SRSF3, SRSF4, SRSF5, SRSF6, SRSF7, SRSF8, SRSF9, SUGP1, TRA2B, U2AF1, U2AF1L4, U2AF2, WBP11, YBX1.
- SNRPD3 is acted on by [activation] AAAS, NDC1, NUP107, NUP133, NUP153, NUP155, NUP160, NUP188, NUP205, NUP210, NUP214, NUP35, NUP37, NUP42, NUP43, NUP50, NUP54, NUP58, NUP62, NUP85, NUP88, NUP93, NUP98, POM121, POM121C, RAE1, RANBP2, SEC13, SEH1L, TPR.
- SNRPD3 is acted on by [catalysis] CLNS1A, PRMT5, TGS1, WDR77.
- SNRPD3 is functionally linked, without direction, to [same complex, shared input] ALYREF, DDX20, DDX23, DDX39B, EFTUD2, GEMIN2, GEMIN4, GEMIN5, GEMIN6, GEMIN7, GEMIN8, IK, LSM2, LSM3, LSM4, LSM5, LSM6, LSM7, LSM8, MTREX, PDCD7, PPIH, PRP4K, PRPF3, PRPF31, PRPF4, PRPF6, PRPF8, RBM42, RNPC3, SART1, SLBP, SMN1, SMU1, SNRNP200, SNRNP25, SNRNP27, SNRNP35, SNRNP40, SNRNP48, SNU13, SNUPN, SRRM1, TXNL4A, USP39, ZCRB1, ZMAT5, ZRSR2.
- SNRPD3 is functionally linked, without direction, to [same complex] CD2BP2, CLP1, CPSF1, CPSF2, CPSF3, CPSF4, CPSF6, CPSF7, CSTF1, CSTF2, CSTF2T, CSTF3, ELAVL1, ELAVL2, FIP1L1, HNRNPA0, HNRNPUL1, LSM10, LSM11, NUDT21, PABPN1, PAPOLA, PCF11, SYMPK, WDR33, ZNF473.